# Diethazine (INN)
KEGG drug D07823

[Properties]
* Formula: C18H22N2S
* Exact mass: 298.1504
* Mol weight: 298.4457

[Efficacy]
* Antiparkinsonian, Muscarinic acetylcholine receptor antagonist

[Pathways of the targets]
* Neuroactive ligand-receptor interaction (hsa04080)
* Cholinergic synapse (hsa04725)

[Classification]
* Target-based classification of drugs > G Protein-coupled receptors > Rhodopsin family > Acetylcholine (muscarinic) > CHRM

[Comment]
* Chemical structure group: DG01921

[Cross-references]
* CAS: 60-91-3
* PubChem: 96024520
* LigandBox: D07823
* NIKKAJI: J4.810K
